One subsystem of Koduru2022 - Lactobacillus casei LC5 (BioModels MODEL2210190003), a genome-scale metabolic model of Lacticaseibacillus casei: 8 reactions and 5 genes.

reaction | equation | compartment | EC | gene rule | PMID
Propionate kinase | ATP + Propionate (n-C3:0) <=> ADP + Propanoyl phosphate | cytosol | 2.7.2.1 | COBRAProtein49 | -
Phosphate acetyltransferase | Phosphate + Propanoyl-CoA <=> Coenzyme A + Propanoyl phosphate | cytosol | 2.3.1.8 | COBRAProtein459 | -
2 oxobutanoyl coa phosphotransacetylation | 2 Methylbutanoyl CoA + Phosphate => 2 methylbutanoyl p + Coenzyme A | cytosol | - | COBRAProtein459 | -
isovaleryl coa phosphotransacetylation | Isovaleryl-CoA + Phosphate => Coenzyme A + Isovaleryl phosphate | cytosol | - | COBRAProtein459 | -
isobutyryl phosphotransacetylase | Isobutyryl_CoA + Phosphate => Coenzyme A + isobutyryl_phosphate | cytosol | - | COBRAProtein459 | -
1,3-propanediol dehydrogenase | Propane-1,3-diol + Nicotinamide adenine dinucleotide <=> 3-Hydroxypropanal + H+ + Nicotinamide adenine dinucleotide - reduced | cytosol | 1.1.1.202 | COBRAProtein545 | -
acetyl-CoA synthase (propionate) | ATP + Coenzyme A + Propionate (n-C3:0) => AMP + Propanoyl-CoA + Diphosphate | cytosol | 6.2.1.1 | COBRAProtein532 | -
propanoyl CoA formate C propanoyltransferase | 2-Oxobutanoate + Coenzyme A <=> Formate + Propanoyl-CoA | cytosol | 2.3.1, 2.3.1.54 | COBRAProtein403 | -

Subsystem: Propanoate metabolism